Target: MAP3K2
Organism: Homo sapiens
Identifier: Q9Y2U5
Protein name: Mitogen-activated protein kinase kinase kinase 2

Regulation collected from pathway and interaction resources:
MAP2K5 (Dual specificity mitogen-activated protein kinase kinase 5) acts on MAP3K2 [HINT, HPRD, IntAct, Lit-BM-17, PhosphoPoint; PMID 11073940, 24975362, 32707033, 33961781, 21988832, 19903815]
PKN2 (Serine/threonine-protein kinase N2) acts on MAP3K2 [HINT, HPRD, PhosphoPoint; PMID 10818102, 12640115]
MAPK8 (Mitogen-activated protein kinase 8) acts on MAP3K2 [HPRD, InnateDB, PhosphoPoint; PMID 10713157]
STK38 (Serine/threonine-protein kinase 38) inhibits MAP3K2 [SPIKE; PMID 17906693]
WNK1 (Serine/threonine-protein kinase WNK1) activates MAP3K2 [HPRD, NetPath, PhosphoPoint, Wang; PMID 14681216]
Signalling regulators without a cited paper, each activates MAP3K2: GCK, MAP4K3, MAP4K4, PAK2, RAP1A, RAP1B [Wang]; NCOA1 [KEGG]; PAK1, SRC [KEGG, Wang]
hsa-miR-26a-5p targets the mRNA of MAP3K2 [miRTarBase; PMID 20080666]
hsa-miR-3613-3p targets the mRNA of MAP3K2 [miRTarBase; PMID 34278472]
hsa-miR-512-3p targets the mRNA of MAP3K2 [miRTarBase; PMID 32850377]
hsa-miR-93 targets the mRNA of MAP3K2 [miRTarBase; PMID 32719439]
Binding partners, no direction known: MAP3K2 [HINT, InnateDB, NetPath; PMID 11343802, 15001576, 17906693, 24975362, 9162092, 14636585]; PIBF1 [SPIKE; PMID 20936779]; SFN [IntAct, SPIKE; PMID 15778465, 36931259]; SH2D2A [HINT, HPRD, Lit-BM-17, NetPath, SPIKE; PMID 11073940, 12640115, 12070153]; SMYD3 [DIP, HINT; PMID 27066749, 26929412, 35819319]; WNT2 [Cui2007, Wang]

Intercellular roles and location: intracellular, receptor
NetPath pathways: Brain-derived neurotrophic factor (BDNF); Epidermal growth factor receptor (EGFR); Interleukin-1 (IL-1); Tumor necrosis factor (TNF) alpha
SignaLink pathways: Receptor tyrosine kinase